Pathway figure: Autophagy is initiated by stimuli that activate the phosphatidylinositol 3-phosphate kinase, Vps34
Paper: How Human Tumor Viruses Make Use of Autophagy. Zachary L. Pratt, et al. Cells. 2012 Sep;1(3):617-630. PMC3901112, F1
Text mining of the figure suggests these Homo sapiens genes: ATG12, ATG5, EIF2A, ATG3, ATG4B, ATF4
Text mining of the figure suggests these Mus musculus genes: Atg12, Atg5, Eif2a, Atg3, Atg4b, Atf4

Caption: Autophagy is initiated by stimuli that activate the phosphatidylinositol 3-phosphate kinase, Vps34. Vps34 generates phosphatidylinositol 3-phosphate, a substrate for the forming autophagosome, and its enzymatic activity is dependent on Beclin 1. For its localization in the phagophore, the unclosed double-membrane precursor to the autophagosome, the light chain 3 (LC3) is conjugated to phosphatidylethanolamine (PE) via an ubiquitin-like conjugation pathway. LC3 is cleaved from its inactive precursor form by ATG4B to render it cytosolic, and subsequently conjugated to PE via its binding the E2-like ligase, autophagy related 3 homolog (ATG3), and its transfer to the E3-like ATG16L complex (ATG16L, ATG5, and ATG12). Autophagy can be stimulated via the Unfolded Protein Response (UPR) via the phosphorylation and activation of protein kinase RNA-like endoplasmic reticulum kinase (PERK). Active PERK phosphorylates the eukaryotic initiation factor 2 alpha (eIF2α). Phospho-eIF2α cannot translate capped mRNAs, but can translate mRNAs with internal ribosome entry sites (IRES), such as activated transcription factor 4 (ATF4). ATF4 activates the transcription of LC3 and Beclin 1 to induce autophagy. Human tumor viruses can regulate autophagy at several steps of the pathway. Both latent membrane protein 1 (LMP1) and the small surface protein of HBV (HBs) stimulate the UPR and induce autophagy. LMP1’s induction of autophagy regulates its degradation in autophagolysosomes. The Epstein-Barr nuclear antigen 1 (EBNA1) also can localize to autophagosomes and is degraded in autophagolysosomes, where epitopes of EBNA1 are generated for their presentation on MHC class II molecules. Autophagy fosters HBV’s productive infection. In addition to HBs, the Hepatitis B X protein (HBx) can stimulate autophagy via its interaction with Vps34. Autophagy can support HBV’s envelopment or reverse transcription. The non-structural proteins of HCV, NS4B and NS5B induce autophagy; the former appears to interact with Vps34, while the latter promotes LC3’s conjugation to PE by binding ATG5. Autophagy inhibits the cellular interferon response during the early stages of HCV’s infection. In contrast to NS5B, the KSHV viral FADD-like interleukin-1 beta-converting enzyme inhibitory protein (v-FLIP) inhibits LC3’s lipid-conjugation by competing with it for ATG3. v-FLIP inhibits autophagy-induced apoptosis and senescence of KSHV-positive cells. Autophagy is induced by replication and transactivator (RTA) to support KSHV’s replication, and v-FLIP may inhibit the productive life-cycle of the virus by repressing autophagy.
